Complex: CSK-GAP-A.p62 complex
Organism: Mus musculus
Source: CORUM 5.0

Subunits:
Csk
Khdrbs1